Relations of Homo sapiens VWA8-AS1 in Comparative Toxicogenomics Database, through Pathway Commons

VWA8-AS1 is affected by S-(1,2-dichlorovinyl)-L-cysteine [PMID 35811015]; sodium arsenite [PMID 29301061].